Reaction: CO2 (MNXM13) + 2 NADP(+) (MNXM5) + myristoyl-[acyl-carrier protein] (MNXM728548) + acyl carrier protein + H2O (WATER) = Dodecanoyl-[acyl-carrier protein] (MNXM726234) + carboxyacetyl-[acyl-carrier protein] (MNXM731937) + 2 NADPH (MNXM738702)
Not balanced or not checked.
Compounds:
- CO2 (MNXM13; chebi:16526), CO2, charge 0, SMILES O=C=O
- NADP(+) (MNXM5; chebi:58349), C21H25N7O17P3, charge -3, SMILES NC(=O)C1=CC=C[N+]([C@@H]2O[C@H](COP(=O)([O-])OP(=O)([O-])OC[C@H]3O[C@@H](N4C=NC5=C4N=CN=C5N)[C@H](OP(=O)([O-])[O-])[C@@H]3O)[C@@H](O)[C@H]2O)=C1
- myristoyl-[acyl-carrier protein] (MNXM728548; chebi:50651), C14H27OS*, charge 0, SMILES [*]SC(=O)CCCCCCCCCCCCC
- acyl carrier protein (named as in the source reaction)
- H2O (WATER; mnx:WATER), H2O, charge 0, SMILES [H]O[H]
- Dodecanoyl-[acyl-carrier protein] (MNXM726234; keggC:C05223), C12H23OS*, charge 0, SMILES [*]SC(=O)CCCCCCCCCCC
- carboxyacetyl-[acyl-carrier protein] (MNXM731937; chebi:17330), C3H3O3S*, charge 0, SMILES [*]SC(=O)CC(=O)O
- NADPH (MNXM738702; chebi:57783), C21H26N7O17P3, charge -4, SMILES NC(=O)C1=CN([C@@H]2O[C@H](COP(=O)([O-])OP(=O)([O-])OC[C@H]3O[C@@H](N4C=NC5=C4N=CN=C5N)[C@H](OP(=O)([O-])[O-])[C@@H]3O)[C@@H](O)[C@H]2O)C=CC1

The same reaction in each source database:
- BiGG: Acyl carrier protein + CO2 CO2 + H2O H2O + Myristoyl-ACP (n-C14:0ACP) + 2 Nicotinamide adenine dinucleotide phosphate = Dodecanoyl-ACP (n-C12:0ACP) + 3 H+ + Malonyl-[acyl-carrier protein] + 2 Nicotinamide adenine dinucleotide phosphate - reduced

Names: Fatty acyl ACP synthase n C140ACP mitochondrial; Fatty acid biosynthesis (n-C14:0)

Source identifiers: BiGG FAS140ACPm, BiGG FASC140ACP
MetaNetX MNXR99392
